Organism: Streptococcus gordonii str. Challis substr. CH1
Source: RegPrecise 3
Regulator type: Transcription factor
Regulation mode: repressor
Size: 11 genes in 7 operons
Method: comparative genomics reconstruction; positions are relative to the first gene's start codon

Regulated operons:
- metB-csd. Site: TATAGTTTCAGACTATA at -101 (score 6.1). Genes: metB (SGO_1636): Cystathionine gamma-synthase (EC 2.5.1.48); csd (SGO_1635): Cysteine desulfurase (EC 2.8.1.7).
- metK. Site: TATAGTTTATGTCTATA at -158 (score 5.8). Genes: metK (SGO_0987): S-adenosylmethionine synthetase (EC 2.5.1.6).
- fhs. Site: TTTTGTTATAATCTATA at -42 (score 4.8). Genes: fhs (SGO_1210): Formate--tetrahydrofolate ligase (EC 6.3.4.3).
- COG1912-mtsA. Site: TAAAGTTCAGGACTATA at -30 (score 4.5). Genes: COG1912 (SGO_0468): Conserved hypothetical protein; mtsA (SGO_0469): Substrate-specific component MtsA of methionine-regulated ECF transporter.
- metE2-COG1878. Site: TATAGTTATAAACTATA at -152 (score 6.3). Genes: metE2 (SGO_0747): Methionine synthase II, vitamin-B12 independent (EC 2.1.1.14); COG1878 (SGO_0748): Metal-dependent hydrolase (EC 3.-.-.-).
- metE-metF. Sites: TATAGTTTTTGATTATA at -180 (score 5.4); TATAGTTTTTGGCTATA at -97 (score 5.9). Genes: metE (SGO_0310): 5-methyltetrahydropteroyltriglutamate--homocysteine methyltransferase (EC 2.1.1.14); metF (SGO_0311): 5,10-methylenetetrahydrofolate reductase (EC 1.5.1.20).
- metA. Sites: CATAGTTTCAGGCTATA at -97 (score 5.6); TATAATTGAAAACTATA at -63 (score 5.4). Genes: metA (SGO_1002): Homoserine O-succinyltransferase (EC 2.3.1.46).

Regulon: MtaR regulon
Biological process: Methionine metabolism
Effector: Homocysteine
Regulator family: LysR
Regulator locus tag: SGO_1257
Regulog: MtaR - Streptococcaceae
